Reaction: UDPglucuronate + Phloretin <-> UDP + Phloretin beta-D-glucuronide (SABIO-RK)

Homo sapiens: glucuronosyltransferase (EC 2.4.1.17), UGT1A7 (Q9HAW7). Source: Differential and special properties of the major human UGT1-encoded gastrointestinal UDP-glucuronosyltransferases enhance potential to control chemical uptake (PMID 14557274).
  UDPglucuronate + Phloretin => UDP + Phloretin beta-D-glucuronide; tissue intestinal mucosa; rate law Michaelis-Menten; recombinant; pH 6.4, 37 °C; concentration(Phloretin) 0 to 0.0002 M, concentration(UDPglucuronate) 0.00141 M, Km(Phloretin) 9.64e-05 M, Vmax 1.611e-09 mol s^-1 g^-1
Homo sapiens: glucuronosyltransferase (EC 2.4.1.17), UGT1A10 (Q9HAW8). Source: Differential and special properties of the major human UGT1-encoded gastrointestinal UDP-glucuronosyltransferases enhance potential to control chemical uptake (PMID 14557274).
  UDPglucuronate + Phloretin => UDP + Phloretin beta-D-glucuronide; tissue intestinal mucosa; rate law Michaelis-Menten; recombinant; pH 6.4, 37 °C; concentration(UDPglucuronate) 0.00141 M, Vmax 9.167e-10 mol s^-1 g^-1, Km(Phloretin) 4.5e-05 M, concentration(Phloretin) 0 to 0.0002 M
Homo sapiens: glucuronosyltransferase (EC 2.4.1.17), UGT1A8 (Q9HAW9). Source: Differential and special properties of the major human UGT1-encoded gastrointestinal UDP-glucuronosyltransferases enhance potential to control chemical uptake (PMID 14557274).
  UDPglucuronate + Phloretin => UDP + Phloretin beta-D-glucuronide; tissue intestinal mucosa; rate law Michaelis-Menten; recombinant; pH 7, 37 °C; concentration(UDPglucuronate) 0.00141 M, concentration(Phloretin) 0 to 0.0002 M, Vmax 1.833e-09 mol s^-1 g^-1, Km(Phloretin) 6.8e-06 M